MNXR169320: iodide peroxidase

Reaction: [thyroglobulin]-3-iodo-L-tyrosine (MNXM1090449) + [thyroglobulin]-3,5-diiodo-L-tyrosine (MNXM1090450) + H2O2 (MNXM732620) = [thyroglobulin]-dehydroalanine (MNXM1090452) + [thyroglobulin]-3,3',5-triiodo-L-thyronine (MNXM1090453) + 2 H2O (WATER)
Not balanced or not checked.
EC numbers: 1.11.1.8 (iodide peroxidase)

The same reaction in each source database:
- Rhea 48968: [thyroglobulin]-3-iodo-L-tyrosine + [thyroglobulin]-3,5-diiodo-L-tyrosine + H2O2 = [thyroglobulin]-3,3',5-triiodo-L-thyronine + [thyroglobulin]-dehydroalanine + 2 H2O
